terameprocol
Ovis aries, Comparative Toxicogenomics Database, MeSH C076852

Terameprocol results in decreased activity of protein:
- PTGS2 (PMID 19133137)
